Left side:
- tert-butyl hydroperoxide: CHEBI:64090; formula C4H10O2, charge 0; SMILES CC(C)(C)OO
- 2 x glutathione [glutathionate(1−)]: CHEBI:57925; formula C10H16N3O6S, charge -1; SMILES [NH3+][C@@H](CCC(=O)N[C@@H](CS)C(=O)NCC(=O)[O-])C(=O)[O-]
Right side:
- tert-butanol: CHEBI:45895; formula C4H10O, charge 0; SMILES CC(C)(C)O
- glutathione disulfide [glutathione disulfide(2−)]: CHEBI:58297; formula C20H30N6O12S2, charge -2; SMILES [NH3+][C@@H](CCC(=O)N[C@@H](CSSC[C@H](NC(=O)CC[C@H]([NH3+])C(=O)[O-])C(=O)NCC(=O)[O-])C(=O)NCC(=O)[O-])C(=O)[O-]
- H2O [water]: CHEBI:15377; formula H2O, charge 0; SMILES O
Reaction SMILES (left to right): CC(C)(C)OO.[NH3+][C@@H](CCC(=O)N[C@@H](CS)C(=O)NCC(=O)[O-])C(=O)[O-].[NH3+][C@@H](CCC(=O)N[C@@H](CS)C(=O)NCC(=O)[O-])C(=O)[O-]>>CC(C)(C)O.[NH3+][C@@H](CCC(=O)N[C@@H](CSSC[C@H](NC(=O)CC[C@H]([NH3+])C(=O)[O-])C(=O)NCC(=O)[O-])C(=O)NCC(=O)[O-])C(=O)[O-].[H]O[H]
Status: approved, chemically balanced.

Enzymes curated in Swiss-Prot (38 proteins, 12 organisms):
- Homo sapiens (Human): CLIC2, Chloride intracellular channel protein 2 (O15247; physiological direction left-to-right; curator inference; PMID:15147738); GPX1, Glutathione peroxidase 1 (P07203; physiological direction left-to-right; experimental; PMID:36608588); GPX2, Glutathione peroxidase 2 (P18283; physiological direction left-to-right; experimental; PMID:36608588, PMID:8428933); GPX3, Glutathione peroxidase 3 (P22352; experimental; PMID:1897960); GPX4, Phospholipid hydroperoxide glutathione peroxidase GPX4 (P36969; physiological direction left-to-right; experimental; PMID:17630701, PMID:36608588)
- Mus musculus (Mouse): Gpx4, Phospholipid hydroperoxide glutathione peroxidase GPX4 (O70325; physiological direction left-to-right; experimental; PMID:12566075); Gpx1, Glutathione peroxidase 1 (P11352; physiological direction left-to-right; experimental; PMID:21420488, PMID:9126277); Gpx3, Glutathione peroxidase 3 (P46412; by similarity); Gpx2, Glutathione peroxidase 2 (Q9JHC0; physiological direction left-to-right; by similarity)
- Sus scrofa (Pig): GPX4, Phospholipid hydroperoxide glutathione peroxidase (P36968; physiological direction left-to-right; experimental; PMID:3978121); GPX1, Glutathione peroxidase 1 (Q8MJ14; physiological direction left-to-right; by similarity)
- Bos taurus (Bovine): GPX1, Glutathione peroxidase 1 (P00435; physiological direction left-to-right; by similarity); GPX3, Glutathione peroxidase 3 (P37141; by similarity); GPX4, Phospholipid hydroperoxide glutathione peroxidase (Q9N2J2; physiological direction left-to-right; by similarity)
- Callithrix jacchus (White-tufted-ear marmoset) (Simia Jacchus): GPX2, Glutathione peroxidase 2 (Q0EF98; physiological direction left-to-right; by similarity); GPX1, Glutathione peroxidase 1 (Q0EF99; physiological direction left-to-right; by similarity); GPX4, Phospholipid hydroperoxide glutathione peroxidase (Q32QL6; physiological direction left-to-right; by similarity)
- Hylobates lar (Lar gibbon) (White-handed gibbon): GPX4, Phospholipid hydroperoxide glutathione peroxidase (Q4AEH1; physiological direction left-to-right; by similarity); GPX3, Glutathione peroxidase 3 (Q4AEH5; by similarity); GPX2, Glutathione peroxidase 2 (Q4AEH9; physiological direction left-to-right; by similarity)
- Macaca fuscata fuscata (Japanese macaque): GPX4, Phospholipid hydroperoxide glutathione peroxidase (Q4AEH0; physiological direction left-to-right; by similarity); GPX3, Glutathione peroxidase 3 (Q4AEH4; by similarity); GPX2, Glutathione peroxidase 2 (Q4AEH8; physiological direction left-to-right; by similarity); GPX1, Glutathione peroxidase 1 (Q865R2; physiological direction left-to-right; by similarity)
- Oryctolagus cuniculus (Rabbit): GPX1, Glutathione peroxidase 1 (P11909; physiological direction left-to-right; by similarity)
- Pan troglodytes (Chimpanzee): GPX1, Glutathione peroxidase 1 (Q0EFA0; physiological direction left-to-right; by similarity)
- Pongo pygmaeus (Bornean orangutan): GPX4, Phospholipid hydroperoxide glutathione peroxidase (Q4AEH2; physiological direction left-to-right; by similarity); GPX2, Glutathione peroxidase 2 (Q4AEI0; physiological direction left-to-right; by similarity); GPX1, Glutathione peroxidase 1 (Q4AEI3; physiological direction left-to-right; by similarity); GPX3, Glutathione peroxidase 3 (Q5RFG3; by similarity)
- Rattus norvegicus (Rat): Gpx1, Glutathione peroxidase 1 (P04041; physiological direction left-to-right; by similarity); Gpx3, Glutathione peroxidase 3 (P23764; by similarity); Gpx4, Phospholipid hydroperoxide glutathione peroxidase (P36970; physiological direction left-to-right; by similarity); Gpx2, Glutathione peroxidase 2 (P83645; physiological direction left-to-right; by similarity); Clic2, Chloride intracellular channel protein 2 (Q5M883; physiological direction left-to-right; by similarity)
- Sapajus apella (Brown-capped capuchin) (Cebus apella): GPX3, Glutathione peroxidase 3 (Q4AEH3; by similarity); GPX2, Glutathione peroxidase 2 (Q4AEH7; physiological direction left-to-right; by similarity); GPX1, Glutathione peroxidase 1 (Q4AEI1; physiological direction left-to-right; by similarity)

Literature: PMID:1897960, PMID:36608588

These participants make up RHEA:69412: tert-butyl hydroperoxide + 2 glutathione = tert-butanol + glutathione disulfide + H2O
Specific form of: a hydroperoxide + 2 glutathione = an alcohol + glutathione disulfide + H2O (RHEA:62632)
